NIP7
Organism: Homo sapiens
Identifier: Q9Y221
Protein name: 60S ribosome subunit biogenesis protein NIP7 homolog

Regulation collected from pathway and interaction resources:
Binding partners, no direction known: NOL8 [HPRD, Lit-BM-17; PMID 14660641]; NOP2 [HINT, IntAct; PMID 33961781, 35271311, 37410842, 30021884]; ZBED1 [HPRD, SPIKE; PMID 16189514, 17145710]

Intercellular roles and location: intracellular